BioModels MODEL1911100005: Draghi2019 - Parameter identification of a model for prostate cancer treated by intermittent therapy

Publication: PMID 30292801
Annotated as: NCIT:C2919, NCIT:C17525

This is a mathematical describing the interaction between the prostate adenocarcinoma tumor environment, the prostate specific antigen (PSA) produced by hormone-dependent and hormone-independent tumor cells, respectively, and the level of androgens.
Publication: Parameter identification of a model for prostate cancer treated by intermittent therapy. | Draghi C, Denis F, Tol├ędano A, Letellier C | Journal of theoretical biology , 1/ 2019 , Volume 461 , pages: 117-132 , PubMed ID: 30292801 | Institut Rafael Centre de Recherche, 3 Boulevard Bineau, Levallois-Perret F-92300, France. | Adenocarcinoma is the most frequent cancer affecting the prostate walnut-size gland in the male reproductive system. Such cancer may have a very slow progression or may be associated with a "dark prognosis" when tumor cells are spreading very quickly. Prostate cancers have the particular properties to be marked by the level of prostate specific antigen (PSA) in blood which allows to follow its evolution. At least in its first phase, prostate adenocarcinoma is most often hormone-dependent and, consequently, hormone therapy is a possible treatment. Since few years, hormone therapy started to be provided intermittently for improving patient's quality of life. Today, durations of on- and off-treatment periods are still chosen empirically, most likely explaining why there is no clear benefit from the survival point of view. We therefore developed a model for describing the interaction between the tumor environment, the PSA produced by hormone-dependent and hormone-independent tumor cells, respectively, and the level of androgens. Model parameters were identified using a genetic algorithm applied to the PSA time series measured in a few patients who initially received prostatectomy and were then treated by intermittent hormone therapy (LHRH analogs and anti-androgen). The measured PSA time series is quite correctly reproduced by free runs over the whole follow-up. Model parameter values allow for distinguishing different types of patient (age and Gleason score) meaning that the model can be individualized. We thus showed that the long-term evolution of the cancer can be affected by durations of on- and off-treatment periods.

Compartments: compartment (size 1)

Species
- p: initial 1
- a: initial 1
- t_d: initial 0.1
- t_i: initial 0

Reactions
1. Global_Status_Recovery: (nothing) => p
   rate = compartment * Function_for_Recovery(rho_p, p)
2. Global_Status_Degradation_Lack_Androgens: p => (nothing)
   modifier: a
   rate = compartment * Function_for_Global_Status_Degradation_Lack_Androgens(alpha_pa, a, p)
3. Global_Status_Decrease_Anti_Androgenic_Drugs: p => (nothing)
   rate = compartment * Function_for_Global_Status_Decrease_Anti_Androgenic_Drugs(delta_pB, p, B)
4. Testosterone_Natural_Increase: (nothing) => a
   rate = compartment * Function_for_Testosterone_Natural_Increase(rho_a, a)
5. PSA_Decrease_LHRH_Analog_Treatment: a => (nothing)
   rate = compartment * Function_for_PSA_Decrease_LHRH_Analog_Treatment(delta_aL, a, L)
6. PSA_Production_Hormone_Dependent_Tumor_Cells: (nothing) => t_d
   rate = compartment * Function_for_PSA_Production_Hormone_Dependent_Tumor_Cells(rho_d, t_d)
7. PSA_Decrease_Lack_Androgens: t_d => (nothing)
   rate = compartment * Function_for_PSA_Decrease_Lack_Androgens(t_d, delta_da, delta_dB, B)
8. PSA_Decrease_Hormone_Dependent_Tumor_Cells: t_d => (nothing)
   modifier: p (raises the rate)
   rate = compartment * Function_for_PSA_Decrease_Hormone_Dependent_Tumor_Cells(alpha_dp, t_d, p)
9. PSA_Decrease_Mutation: t_d => t_i
   modifier: a
   rate = compartment * Function_for_PSA_Decrease_Mutation(epsilon, a, t_d)
10. PSA_Production_Hormone_Independent_Tumor_Cells: (nothing) => t_i
   rate = compartment * Function_for_PSA_Production_Hormone_Independent_Tumor_Cells(rho_i, t_i)
11. PSA_Decrease_Hormone_Independent_Tumor_Cells: t_i => (nothing)
   modifier: p (raises the rate)
   rate = compartment * Function_for_PSA_Decrease_Hormone_Independent_Tumor_Cells(alpha_ip, t_i, p)

Rules and equations
- delta_da = {19.08 if a <= 0.05; otherwise 0}
- L = {1 if time >= 4 + 1 / 12 and time <= 4 + 8 / 12; otherwise {1 if time >= 5 + 1 / 12 and time <= 5 + 5 / 12; otherwise {1 if time >= 5 + 8 / 12 and time <= 7 + 4 / 12; otherwise {1 if time >= 8 + 6 / 12; otherwise 0}}}}
- rho_PSA = t_d + t_i

Functions
- Function_for_Global_Status_Degradation_Lack_Androgens(alpha_pa, a, p) = alpha_pa * (1 - a) * p
- Function_for_PSA_Decrease_LHRH_Analog_Treatment(delta_aL, a, L) = delta_aL * a * L
- Function_for_Global_Status_Decrease_Anti_Androgenic_Drugs(delta_pB, p, B) = delta_pB * p * B
- Function_for_PSA_Production_Hormone_Dependent_Tumor_Cells(rho_d, t_d) = rho_d * t_d
- Function_for_Recovery(rho_p, p) = rho_p * p * (1 - p)
- Function_for_Testosterone_Natural_Increase(rho_a, a) = rho_a * a * (1 - a)
- Function_for_PSA_Decrease_Mutation(epsilon, a, t_d) = epsilon * (1 - a) * t_d
- Function_for_PSA_Decrease_Hormone_Dependent_Tumor_Cells(alpha_dp, t_d, p) = alpha_dp * t_d * p
- Function_for_PSA_Decrease_Hormone_Independent_Tumor_Cells(alpha_ip, t_i, p) = alpha_ip * t_i * p
- Function_for_PSA_Decrease_Lack_Androgens(t_d, delta_da, delta_db, B) = t_d^2 * (delta_da + delta_db * B)
- Function_for_PSA_Production_Hormone_Independent_Tumor_Cells(rho_i, t_i) = rho_i * t_i

Parameters
rho_p = 1.56; alpha_pa = 1.68; rho_a = 18.36; rho_d = 3.36; alpha_dp = 2.4; rho_i = 1.68; alpha_ip = 2.64; epsilon = 0.0042; delta_aL = 36; delta_pB = 0; delta_dB = 0; B = 0